Regulon: agaR regulon
Species: Escherichia coli str. K-12 substr. MG1655
Database: Abasy Atlas
Regulator gene: b3131, DNA-binding transcriptional repressor AgaR

Repressed targets (11):
- agaC (b3139), galactosamine PTS permease (cryptic) - AgaC subunit: strong evidence
- agaB (b3138), galactosamine PTS permease (cryptic) - AgaB subunit: strong evidence
- agaA (b3135), predicted truncated N-acetylgalactosamine-6-phosphate deacetylase: strong evidence
- kbaY (b3137), KbaY: strong evidence
- kbaZ (b3132), putative tagatose-1,6-bisphosphate aldolase 1 chaperone: strong evidence
- agaD (b3140), galactosamine PTS permease (cryptic) - AgaD subunit: strong evidence
- agaI (b3141), predicted galactosamine-6-phosphate isomerase: strong evidence
- agaS (b3136), putative tagatose-6-phosphate aldose/ketose isomerase: strong evidence
- agaR (b3131), AgaR DNA-binding transcriptional repressor: strong evidence
- agaW (b3134), N-acetyl-D-galactosamine PTS permease (cryptic) - AgaW subunit (pseudogene): strong evidence
- agaV (b3133), N-acetyl-D-galactosamine PTS permease (cryptic) - AgaV subunit: strong evidence
